Selective effects of non-thermal atmospheric plasma on triple-negative breast normal and carcinoma cells through different cell signaling pathways
Selective effects of non-thermal atmospheric plasma on triple-negative breast normal and carcinoma cells through different cell signaling pathways. Yuan Liu, et al. Sci Rep. 2017;7:7980. PMC5554176, F7

A general survey of NTP treatment affection on triple-negative breast carcinoma and normal cells through different cellular pathways.(A) NTP treatment inhibits proliferation of MDA-MB-453 and MCF10A cells through ROS-dependent cellular pathway (not discussed in this article). (B) NTP treatment effects on reduction of proliferation through IL-6R/pSTAT3 pathway in MDA-MB-231 and MCF10A cells. (C) NTP treatment effects on recovering the proliferation especially in normal breast MCF10A cells with post-treated 5 mM NAC.
